Octadecanal (cpd01264) in ModelSEED biochemistry

formula C18H36O, charge 0, mass 268.0; SMILES CCCCCCCCCCCCCCCCCC=O; InChIKey FWWQKRXKHIRPJY-UHFFFAOYSA-N

Synonyms: stearaldehyde

KEGG C01838; MetaCyc CPD-55; ChEBI 17034; BiGG ocdcal

Formed in:
- NADP + 1-octadecanol <=> NADPH + H+ + Octadecanal (rxn54665)
- NADH + H+ + strcoa <=> NAD + CoA + Octadecanal (rxn60070)
Consumed in:
- H+ + Octadecanal <=> CO + Heptadecane (rxn02647, EC 4.1.99.5)
- H2O + NAD + Octadecanal => NADH + 2 H+ + ocdca (rxn09964)
- Octadecanal + ACP + NAD-P-OR-NOP <=> 2 H+ + Stearoyl-[acyl-carrier protein] + NADH-P-OR-NOP (rxn22065, EC 1.2.1.80)
- H2O + Octadecanal => Formate + H+ + Heptadecane (rxn23545, EC 4.1.99.-)
- H+ + Octadecanal + Reduced-ferredoxins <=> CO + Heptadecane + Oxidized-ferredoxins (rxn38242, EC 4.1.99.5)
- 2 NADPH + O2 + H+ + Octadecanal => H2O + 2 NADP + Formate + Heptadecane (rxn39416)
- O2 + Octadecanal + Reduced flavin <=> H2O + CO2 + H+ + Heptadecane + Flavin (rxn42515)